Regulation of inflammation-driven pathological angiogenesis by CC-chemokines
The Role of CC-Chemokines in the Regulation of Angiogenesis. Anisyah Ridiandries, et al. Int J Mol Sci. 2016 Nov;17(11):1856. PMC5133856, Figure 2

Regulation of inflammation-driven pathological angiogenesis by CC-chemokines. CC-chemokines regulate angiogenesis through two pathways: (1) the direct pathway; and (2) the indirect pathway. (1) Red Arrows - Direct stimulation by CC-chemokines promotes signaling pathways such as PI3K, MAPK, and ERK1/2 to increase nitric oxide production and promote endothelial cell proliferation and migration leading to neovessel formation; (2) Green Arrows - Indirect stimulation involves the initial recruitment of macrophages to the site of inflammation by CC-chemokines, which secrete pro-angiogenic factors such as VEGF, bFGF, PDGF, TNF-α and IFN-γ that promote angiogenesis.

Text mining of the figure suggests these Homo sapiens genes: EIF2AK3, PDGFD, PIK3R5, FGF5, PDGFC, TNF, PDGFB, PDGFA, PIK3R6, VEGFB, PGF, PIK3CG, FGF19, FGF2, PIK3R3, PIK3R4, FGF21, FGF22, FGF18, FGF17, FGF16, VEGFC, FGF9, VEGFA, VEGFD, PIK3CD, FGF1, FGF3, FGF4, FGF20, FGF8, FGF12, FGF6, FGF7, FGF23, FGF10, FGF11, FGF14, PIK3CB, PIK3CA, FGF13
